PILRB (Homo sapiens): relations recorded in Comparative Toxicogenomics Database

PILRB is affected by (+)-catechin [PMID 24763279]; 2,3,7,8-tetrachlorodibenzodioxine [PMID 19684285]; 2-methylcholine [PMID 21179406]; 4,4'-sulfonyldiphenol [PMID 27685785]; Lactic Acid [PMID 30851411]; Licochalcone B [PMID 33647349]; N(alpha)-methyl-L-tryptophan [PMID 31054353]; acrolein [PMID 32699268, 32845096]; aflatoxin B1 [PMID 27153756]; alpha-pinene [PMID 32699268]; atrazine [PMID 22378314]; benzo[a]pyrene [PMID 27901495]; bisphenol A [PMID 25047013, 27685785]; cycloheximide [PMID 19684285]; cyclosporin A [PMID 25562108]; genistein [PMID 16705744]; methyl methanesulfonate [PMID 23649840]; ozone [PMID 32699268, 32845096]; paracetamol [PMID 22230336]; polychlorobiphenyl [PMID 21334430]; quercetin [PMID 21632981]; tert-butyl hydroperoxide [PMID 15336504]; valproic acid [PMID 29154799]; volatile organic compound [PMID 32699268]; zoledronic acid [PMID 20977926].